Regulon: cg2500 regulon
Organism: Corynebacterium glutamicum ATCC 13032
Source: CoryneRegNet 7

Repressed targets (2):
Operon starting at cg2500
  - cg2500: predicted, PMID 16077132
  - fur (cg2502): predicted, PMID 16077132
